# host glycan degradation locus of Bacteroides fragilis (PUL0171)

Experimentally studied polysaccharide utilization locus (dbCAN-PUL).
Substrate: host glycan
Direction: degradation
Organism: Bacteroides fragilis
Genome: FQ312004.1, 4060271-4070266
Loci: BF638R_3437-BF638R_3443
Evidence: qRT-PCR, RNA-Seq
PMID: 27353652
CAZyme families: GH18
Paper: cis-Encoded Small RNAs, a Conserved Mechanism for Repression of Polysaccharide Utilization in Bacteroides. 27353652, J Bacteriol. 2016 Aug 25;198(18):2410-8. doi: 10.1128/JB.00381-16. Print 2016 Sep 15.

UNLABELLED: Bacteroides is a major component of the human gut microbiota which has a broad impact on the development and physiology of its host and a potential role in a wide range of disease syndromes. The predominance of this genus is due in large part to expansion of paralogous gene clusters, termed polysaccharide utilization loci (PULs), dedicated to the uptake and catabolism of host-derived and dietary polysaccharides. The nutritive value and availability of polysaccharides in the gut vary greatly; thus, their utilization is hierarchical and strictly controlled. A typical PUL includes regulatory genes that induce PUL expression in response to the presence of specific glycan substrates. However, the existence of additional regulatory mechanisms has been predicted to explain phenomena such as hierarchical control and catabolite repression. In this report, a previously unknown layer of regulatory control was discovered in Bacteroides fragilis Exploratory transcriptome sequencing (RNA-seq) analysis revealed the presence of cis-encoded antisense small RNAs (sRNAs) associated with 15 (30%) of the B. fragilis PULs. A model system using the Don (degradation of N-glycans) PUL showed that the donS sRNA negatively regulated Don expression at the transcriptional level, resulting in a decrease in N-glycan utilization. Additional studies performed with other Bacteroides species indicated that this regulatory mechanism is highly conserved and, interestingly, that the regulated PULs appear to be closely linked to the utilization of host-derived glycans rather than dietary plant polysaccharides. The findings described here demonstrate a global control mechanism underlying known PUL regulatory circuits and provide insight into regulation of Bacteroides physiology. IMPORTANCE: The human gut is colonized by a dense microbiota which is essential to the health and normal development of the host. A key to gut homeostasis is the preservation of a stable, diverse microbiota. Bacteroides is a dominant genus in the gut, and the ability of Bacteroides species to efficiently compete for a wide range of glycan energy sources is a crucial advantage for colonization. Glycan utilization is mediated by a large number of polysaccharide utilization loci (PULs) which are regulated by substrate induction. In this report, a novel family of antisense sRNAs is described whose members repress gene expression in a distinct subset of PULs. This repression downregulates PUL expression in the presence of energy sources that are more readily utilized such as glucose, thereby allowing efficient glycan utilization.

Genes in order:

BF638R_3437, 1-540 (+): transcription factor, GerE,DBD-SUPERFAMILY + 0039384
BF638R_3438, 587-1576 (+): signal transduction protein, FecR
BF638R_3439 (omp117), 1757-5026 (+): transporter, TC 1.B.14.6.13
BF638R_3440, 5047-6675 (+): transporter, TC 8.A.46.2.2
BF638R_3441, 6707-7747 (+): CAZyme, GH18
BF638R_3442, 7771-8952 (+): putative lipoprotein
BF638R_3443, 8965-9996 (+): putative exported protein